XAN transport in Acinetobacter baumannii AYE
Subsystem of iCN718, a genome-scale metabolic model of Acinetobacter baumannii AYE. It holds 1 reaction and 1 gene.

- H+ [extracellular space] + Xanthine [extracellular space] → H+ [cytosol] + Xanthine [cytosol]. Xanthine transport in via proton symport, encoded by ABAYE_RS03770.